CadR-PbrR regulon
Azotobacter vinelandii AvOP, RegPrecise 3

Biological process: Lead resistance; Cadmium resistance
Effector: Lead ion, (Pb2+); Cadmium, ion (Cd2+)
Regulator family: MerR
Regulator locus tag: Avin_46190
Regulog: CadR-PbrR - Pseudomonadaceae
Regulator type: Transcription factor
Regulation mode: activator
Size: 2 genes in 2 operons
Method: comparative genomics reconstruction; positions are relative to the first gene's start codon

Regulated operons:
- cadA. Site: ACTCTGTAGTGGCTACAGAGT at -114 (score 6.3). Genes: cadA (Avin_18520): Lead, cadmium, zinc and mercury transporting ATPase (EC 3.6.3.3).
- czcD. Site: ACCCTGAAGCCGCTACAGGGT at -58 (score 6.1). Genes: czcD (Avin_24510): Co/Zn/Cd efflux protein.
